Caption: Putative biosynthetic pathway for moracins and their downstream Diels–Alder adducts in M. alba. The expression levels of unigenes coding the enzymes are shown in heatmap. MMS, moracin M synthase(s); PT, prenyltransferase; P450, cytochrome P450s; MaIDT, M. alba isoliquiritigenin 3′-dimethylallyltransferase; MaMO, M. alba moracin C oxidase; MaDA, M. alba Diels–Alderase. FR, fibrous roots; TR, taproots; S, stems; CKL, untreated leaves; UVL, UV-B-treated leaves; BCL, B. cinerea infected leaves. The solid and broken lines (curves) represent verified and putative enzymatic reactions in M. alba, respectively.
Paper: De novo Transcriptome Analysis Revealed the Putative Pathway Genes Involved in Biosynthesis of Moracins in Morus alba L. Shengzhi Liu, et al. ACS Omega. 2022 Apr 5;7(13):11343-11352. PMC8992258, F5
Pathway figure: De novo Transcriptome Analysis Revealed the Putative Pathway Genes Involved in Biosynthesis of Moracins in Morus alba L.
